GPN3 (GPN-loop GTPase 3)
Signalling relations curated in SPIKE. Organism: Homo sapiens.

Interacts with: MED9 (Y2H) [PMID 17145710]; MED26 (Y2H) [PMID 17145710]